Reactions and enzymes of one metabolic pathway
- salicylate-[aryl-carrier protein] ligase (EC 6.2.1.61); salicylate-CoA ligase (EC 6.2.1.65); 2,3-dihydroxybenzoate-[aryl-carrier protein] ligase (EC 6.2.1.71) [Escherichia coli K-12 entE; Bacillus subtilis subsp. subtilis str. 168 dhbE]; no enzyme assigned: ATP + salicylate = diphosphate + (2-hydroxybenzoyl)adenylate
   note: natural substrates
   ids: MetaCyc RXN-11113; BRENDA BR53008,BR53122
- L-cysteine-[L-cysteinyl-carrier protein] ligase (EC 6.2.1.69); no enzyme assigned: ATP + L-cysteine = diphosphate + (L-cysteinyl)adenylate
   note: natural substrates
   ids: MetaCyc RXN-11115; BRENDA BR53312
- no enzyme assigned: S-adenosyl-L-methionine + N-desmethyl-pyochelin-[PchF non-ribosomal peptide synthase] = pyochelinyl-[PchF non-ribosomal peptide synthase] + S-adenosyl-L-homocysteine + H+
   note: natural substrates, generic, protein
   ids: MetaCyc RXN-11122
- no enzyme assigned: (salicyl)adenylate + [PchE non-ribosomal peptide synthase] = salicyl-[PchE non-ribosomal peptide synthase] + AMP + H+
   note: natural substrates, generic, protein
   ids: MetaCyc RXN-19466
- no enzyme assigned: (L-cysteinyl)adenylate + [PchF non-ribosomal peptide synthase protein] = L-cysteinyl-[PchF non-ribosomal peptide synthase] + AMP + H+
   note: natural substrates, generic, protein
   ids: MetaCyc RXN-11117
- no enzyme assigned: (L-cysteinyl)adenylate + [PchE non-ribosomal peptide synthase] = L-cysteinyl-[PchE non-ribosomal peptide synthase] + AMP + H+
   note: natural substrates, generic, protein
   ids: MetaCyc RXN-11125
- no enzyme assigned: pyochelinyl-[PchF non-ribosomal peptide synthase] + H2O = pyochelin + [PchF non-ribosomal peptide synthase protein] + H+
   note: natural substrates, generic, protein
   ids: MetaCyc RXN-11123
- no enzyme assigned: salicyl-[PchE non-ribosomal peptide synthase] + L-cysteinyl-[PchE non-ribosomal peptide synthase] = salicyl-L-cysteinyl-[PchE non-ribosomal peptide synthas] + [PchE non-ribosomal peptide synthase] + H+
   note: natural substrates, generic, protein
   ids: MetaCyc RXN-19469
- no enzyme assigned: L-cysteinyl-[PchF non-ribosomal peptide synthase] + hydroxyphenyl-thiazolinyl-[PchE non-ribosomal peptide synthase] = hydroxyphenyl-4,2-bis-thiazolinyl-[PchF non-ribosomal peptide synthase] + H2O + [PchE non-ribosomal peptide synthase] + H+
   note: natural substrates, generic, protein
   ids: MetaCyc RXN-11120
- no enzyme assigned: salicyl-L-cysteinyl-[PchE non-ribosomal peptide synthas] = hydroxyphenyl-thiazolinyl-[PchE non-ribosomal peptide synthase] + H2O
   note: natural substrates, generic, protein
   ids: MetaCyc RXN-11118
- no enzyme assigned: hydroxyphenyl-4,2-bis-thiazolinyl-[PchF non-ribosomal peptide synthase] + NADPH + H+ = N-desmethyl-pyochelin-[PchF non-ribosomal peptide synthase] + NADP+
   note: natural substrates, generic, protein
   ids: MetaCyc RXN-11121
Gene names in square brackets are Swiss-Prot proteins with that EC number.

Pathway: pyochelin biosynthesis (MetaCyc pathway; reactions matched in BKMS-react)